The insulin/mTOR/HIF-1 pathway: a simplified schema
Rapamycin reverses insulin resistance (IR) in high-glucose medium without causing IR in normoglycemic medium. O V Leontieva, et al. Cell Death Dis. 2014 May;5(5):e1214. PMC4047870, F1

The insulin/mTOR/HIF-1 pathway: a simplified schema. Glucose activates mTOR, which in turn blocks insulin signaling (a feedback loop). The mTOR pathway increases translation of the HIF-1α RNA. However, accumulation of the HIF-1α protein is tightly limited by its degradation via a PHD-feedback loop under normoxia., Red lines, inhibitory feedback loops
